MNXR104702: Triacylglycerol acylhydrolase (18:1(9Z)/18:1(9Z)/18:0)

Reaction: 1,2-Diacyl-sn-glycerol (1,2-di-(9Z)-octadecenoyl, 18:1(9Z)/18:1(9Z)) (MNXM145565) + octadecanoate (MNXM236) = Triacylglycerol (18:1(9Z)/18:1(9Z)/18:0) (MNXM730416) + H2O (WATER)
Not balanced or not checked.
Compounds:
- 1,2-Diacyl-sn-glycerol (1,2-di-(9Z)-octadecenoyl, 18:1(9Z)/18:1(9Z)) (MNXM145565; biggM:12dgr1819Z1819Z)
- octadecanoate (MNXM236; chebi:25629), C18H35O2, charge -1, SMILES CCCCCCCCCCCCCCCCCC(=O)[O-]
- Triacylglycerol (18:1(9Z)/18:1(9Z)/18:0) (MNXM730416; biggM:tag1819Z1819Z180)
- H2O (WATER; mnx:WATER), H2O, charge 0, SMILES [H]O[H]

The same reaction in each source database:
- BiGG TAGAH1819Z1819Z180 (Triacylglycerol acylhydrolase (18:1(9Z)/18:1(9Z)/18:0)): H+ + Octadecanoate (n-C18:0) + 1,2-Diacyl-sn-glycerol (1,2-di-(9Z)-octadecenoyl, 18:1(9Z)/18:1(9Z)) = H2O H2O + Triacylglycerol (18:1(9Z)/18:1(9Z)/18:0)
